Tcf4 (MGI:MGI:98506)
Organism: Mus musculus
Type: Gene Ontology causal activity model

Annotated activities:
- Tcf4 has DNA binding [GO_REF:0000008]
- Tcf4 has RNA polymerase II cis-regulatory region sequence-specific DNA binding [PMID 23740243]
- Tcf4 has chromatin binding; input Igf2bp1 [PMID 24192035]
- Tcf4 has identical protein binding [PMID 20231428]
- Tcf4 acts causally upstream of or within regulation of vascular endothelial growth factor signaling pathway [PMID 20231428]
- Tcf4 acts causally upstream of or within negative regulation of angiogenesis [PMID 20231428]
- Tcf4 acts causally upstream of or within regulation of DNA-templated transcription [PMID 15351717]
- Tcf4 acts causally upstream of or within negative regulation of gene expression [PMID 20231428]
- Tcf4 acts causally upstream of or within endothelial cell activation [PMID 20231428]
- Tcf4 acts causally upstream of or within negative regulation of transcription by RNA polymerase II (input Nkx2-2) [PMID 16950124]
- Tcf4 has protein binding; input Tal1 [PMID 20231428]
- Tcf4 has protein binding; input Id1 [PMID 11591653]
- Tcf4 has protein binding; input Myod1 [PMID 8999959]
- Tcf4 has protein binding [PMID 11076679]
- Tcf4 has protein binding; input Hand2 [PMID 15351717]
- Tcf4 has protein binding; input Neurod2 [PMID 18214987]
- Tcf4 has protein binding; input Id2 [PMID 11591653]
- Tcf4 has protein binding; input Ctnnb1 [PMID 22665494]
- Tcf4 has protein binding; input Id3 [PMID 8999959]
- Tcf4 has transcription corepressor activity [PMID 8999959]
Other statements:
- Tcf4 (located in nucleus) [PMID 19796622]
- Tcf4 (part of transcription regulator complex) [PMID 15351717]